Neuraminidase (gene NA, UniProt Q6DPJ9, HMDBP14290)

Organism: Influenza A virus (A/SCk/HK/YU100/2002(H5N1))
EC: 3.2.1.18
Specific function: Catalyzes the removal of terminal sialic acid residues from viral and cellular glycoconjugates. Cleaves off the terminal sialic acids on the glycosylated HA during virus budding to facilitate virus release. Additionally helps virus spread through the circulation by further removing sialic acids from the cell surface. These cleavages prevent self-aggregation and ensure the efficient spread of the progeny virus from cell to cell. Otherwise, infection would be limited to one round of replication. Described as a receptor-destroying enzyme because it cleaves a terminal sialic acid from the cellular receptors. May facilitate viral invasion of the upper airways by cleaving the sialic acid moieties on the mucin of the airway epithelial cells. Likely to plays a role in the budding process through its association with lipid rafts during intracellular transport. May additionally display a raft-association independent effect on budding. Plays a role in the determination of host range restriction on replication and virulence. Sialidase activity in late endosome/lysosome traffic seems to enhance virus replication.
Domains: Neur (PF00064)

Gene Ontology
Biological process: carbohydrate metabolic process; viral budding from plasma membrane
Cellular component: virion membrane; integral to membrane; host cell plasma membrane
Molecular function: exo-alpha-(2->8)-sialidase activity; exo-alpha-(2->6)-sialidase activity; exo-alpha-(2->3)-sialidase activity; metal ion binding

References
PMID 15241415